Causal activity model. Organism: Xenopus laevis.

1. activity of zbtb26.L [morpholino experiment: PMID 34946811]
   is causally upstream of or within thyroid gland development [morpholino experiment: PMID 34946811]

Gene products: zbtb26.L

Model: enabled by zbtb26.L Xenopus